Organism: Pyrobaculum arsenaticum (strain DSM 13514 / JCM 11321 / PZ6)

Member: Bifunctional protein FolD, gene folD (Pars_2192), UniProt A4WMX1, EC 1.5.1.5, 3.5.4.9
  (6R)-5,10-methylene-5,6,7,8-tetrahydrofolate + NADP(+) = (6R)-5,10-methenyltetrahydrofolate + NADPH [RHEA:22812]
  (6R)-5,10-methenyltetrahydrofolate + H2O = (6R)-10-formyltetrahydrofolate + H(+) [RHEA:23700]
  Function: Catalyzes the oxidation of 5,10-methylenetetrahydrofolate to 5,10-methenyltetrahydrofolate and then the hydrolysis of 5,10-methenyltetrahydrofolate to 10-formyltetrahydrofolate.
  Evidence for the pathway: by sequence model

Pathway: tetrahydrofolate interconversion (one-carbon metabolism) in Pyrobaculum arsenaticum (strain DSM 13514 / JCM 11321 / PZ6).
